An enzyme

[Reaction]
* ATP + L-arginine + an L-amino acid = ADP + phosphate + an L-arginyl-L-amino acid

[Reactions in KEGG]
* ATP + L-Arginine + L-Amino acid <=> ADP + Orthophosphate + L-Arginyl-L-amino acid (R11085)

[Substrates]
* ATP; L-arginine; L-amino acid

[Products]
* ADP; phosphate; L-arginyl-L-amino acid

The enzyme described above: L-arginine-specific L-amino acid ligase
EC 6.3.2.48
Class: Ligases > Forming carbon-nitrogen bonds > Acid-D-amino-acid ligases (peptide synthases)
Systematic name: L-arginine:L-amino acid ligase (ADP-forming)
Also called: RizA; L-amino acid ligase RizA

[Comment]
* The enzyme, characterized from the bacterium Bacillus subtilis, requires Mn2+ for activity. It shows strict substrate specificity toward L-arginine as the first (N-terminal) amino acid of the product. The second amino acid could be any standard protein-building amino acid except for L-proline.

[Orthologs]
* L-arginine-specific L-amino acid ligase (rizA, K22115)

[History]
* EC 6.3.2.48 created 2015

[References]
* Kino K et al. A novel L-amino acid ligase from Bacillus subtilis NBRC3134, a microorganism producing peptide-antibiotic rhizocticin. Biosci Biotechnol Biochem 73:901-7 (2009) PMID:19352016
